A KEGG ortholog group

[Functional classification]
  KEGG Orthology (KO) > Brite Hierarchies > Protein families: signaling and cellular processes > Secretion system
  Secretion system > Type II secretion system > Competence-related DNA transformation transporter (DNA-T) related proteins

Name of this ortholog: competence protein ComZ
KEGG ortholog K02254
Symbol: comZ

[Genes in model organisms]
  Bacillus subtilis subsp. subtilis 168: comZ
